Main regulatory mechanism of irisin in osteoclasts
Irisin in the modulation of bone and cartilage homeostasis: a review on osteoarthritis relief potential. Mengtong Zhang, et al. Front Physiol. 2025;16(NA). PMC12043700, F4

Main regulatory mechanism of irisin in osteoclasts. This figure is a summary of the main pathways involved in the attenuation of osteoclast overproduction

Candidate Homo sapiens genes, from OCR of the figure and alias matching: NFATC1, 100187907, OSCAR
